Custom‐made design of metabolite composition in N. benthamiana leaves using CRISPR activators
Custom‐made design of metabolite composition in N. benthamiana leaves using CRISPR activators. Sara Selma, et al. Plant Biotechnol J. 2022 Aug;20(8):1578-1590. PMC9342607, F1

Schematic representation of the flavonoid biosynthetic pathway in plants. The different metabolites are represented in boxes. The genes that integrate the pathway are: ANS (anthocyanidin synthase), CHS (Chalcone synthase), CHI (Chalcone isomerase), CCoAOMT (Caffeoyl‐CoA O‐methyltransferase), C3H (4‐coumarate 3‐hydroxylase), C3’H (4‐coumaroyl shikimate/quinate 3’‐hydroxylase), C4H (Cinnamate 4‐hydroxylase), 4CL (4‐coumaroyl CoA ligase), DFR (Dihydroflavonol 4‐reductase), F3H (Flavanone 3‐hydroxylase), F3’H (flavonoid 3’‐hydroxylase), F3’‐5H (Flavonoid 3’ 5‐hydroxylase), F3’‐5’H (Flavonoid 3’ 5’‐hydroxylase), FLS (Flavonol synthase), HCT (4‐hydroxycinnamoyl CoA: shikimate/quinate hydroxycinnamoyltransferase), PAL (Phenylalanine ammonia‐lyase). The genes marked in red are those selected for transcriptional activation with dCasEV2.1 in this work. The metabolites targeted for accumulation are shown in bold. A representation of each candidate gene promoter with the targeted gRNA positions is also shown. gRNAs assayed in the first round of optimization are shown in red, and those assayed in the second round are shown in blue. Red/blue striped boxes represent activation sites that were included in activation programmes assayed in both optimization rounds. The asterisks represent the gRNA position recalculated with updated information on the TSS available in databases (https://www.nbenth.com/).
